D-glycero-D-manno-heptose 7-phosphate biosynthesis in Thermoplasma acidophilum (strain ATCC 25905 / DSM 1728 / JCM 9062 / NBRC 15155 / AMRC-C165)

Class: Carbohydrate biosynthesis

Sub-pathway: D-glycero-alpha-D-manno-heptose 7-phosphate and D-glycero-beta-D-manno-heptose 7-phosphate from sedoheptulose 7-phosphate
Step 1 of 1: Probable phosphoheptose isomerase, gene gmhA (Ta0854), UniProt Q9HJV9, EC 5.3.1.28
  2 D-sedoheptulose 7-phosphate = D-glycero-alpha-D-manno-heptose 7-phosphate + D-glycero-beta-D-manno-heptose 7-phosphate [RHEA:27489]
  Cofactors: Zn(2+)
  Location: Cytoplasm
  Evidence for the pathway: by sequence model
